2-acetyltributylcitrate
Homo sapiens, Comparative Toxicogenomics Database, MeSH C014953

2-acetyltributylcitrate results in increased expression of mRNA:
- CYP11A1, CYP11B2, CYP21A2, HSD3B2 (PMID 28235592)
- CYP3A4 (PMID 21742782)

2-acetyltributylcitrate results in increased activity of protein:
- CYP3A4, NR1I2 (PMID 21742782)

2-acetyltributylcitrate results in decreased expression of mRNA:
- CYP17A1 (PMID 28235592)

2-acetyltributylcitrate results in decreased activity of protein:
- ESR1 (PMID 30769184)

Interactions in context:
- [2-acetyltributylcitrate co-treated with Tetradecanoylphorbol Acetate] results in increased expression of ACACA mRNA (PMID 37055963)
- [2-acetyltributylcitrate co-treated with Tetradecanoylphorbol Acetate] results in increased expression of CD36 mRNA (PMID 37055963)
- 2-acetyltributylcitrate promotes the reaction [Calcitriol results in increased expression of CYP3A4 mRNA] (PMID 21742782)
- 2-acetyltributylcitrate promotes the reaction [NR1I2 protein results in increased expression of CYP3A4 mRNA] (PMID 21742782)
- Calcitriol promotes the reaction [2-acetyltributylcitrate results in increased activity of CYP3A4 protein] (PMID 21742782)
- Calcitriol promotes the reaction [2-acetyltributylcitrate results in increased expression of CYP3A4 mRNA] (PMID 21742782)
- NR1I2 protein affects the reaction [2-acetyltributylcitrate results in increased expression of CYP3A4 mRNA] (PMID 21742782)
- [2-acetyltributylcitrate co-treated with Tetradecanoylphorbol Acetate] results in increased expression of FABP4 mRNA (PMID 37055963)
- 2-acetyltributylcitrate promotes the reaction [NCOA1 protein binds to NR1I2 protein] (PMID 21742782)
- 2-acetyltributylcitrate promotes the reaction [NCOA2 protein binds to NR1I2 protein] (PMID 21742782)
- [2-acetyltributylcitrate co-treated with Tetradecanoylphorbol Acetate] results in increased expression of SCD1 mRNA (PMID 37055963)

Effects on cell and tissue processes:
- [2-acetyltributylcitrate co-treated with Tetradecanoylphorbol Acetate] results in increased lipid import into cell, in THP-1 Cells, Macrophages (PMID 37055963)
